# ARC
Organism: Homo sapiens

Complexes listed under this subunit:
ARC x2 [PDB; PDB:6ytu, PDB:8qf5]
DLGAP1 x3, ARC x3 [PDB; PDB:6tnq, PDB:6tq0]